spi1a (ZFIN:ZDB-GENE-060825-351)
Organism: Danio rerio
Type: Gene Ontology causal activity model

Annotated activities:
- spi1a acts causally upstream of or within regulation of myeloid leukocyte differentiation [mutant phenotype: PMID 19131555]